New Era for Using Natural Pigments: The Case of the C50 Carotenoid Called Bacterioruberin
A New Era for Using Natural Pigments: The Case of the C50 Carotenoid Called Bacterioruberin. Micaela Giani, et al. Biotechnol Appl Biochem. 2025 Oct 22;73(2). PMC13061102, F2

BR biosynthesis pathway in haloarchaea
